Regulon: NagQ regulon
Species: Caulobacter segnis ATCC 21756
Database: RegPrecise 3
Biological process: N-acetylglucosamine utilization
Effector: N-acetylglucosamine
Regulator family: GntR/Others
Regulator locus tag: Cseg_3741, Cseg_3142
Regulog: NagQ - Caulobacterales
Regulator type: Transcription factor
Regulation mode: repressor
Size: 12 genes in 4 operons
Method: comparative genomics reconstruction; positions are relative to the first gene's start codon

Regulated operons:
Operon nagQ-nagB2-nagA-Cseg_3145
  Site: CATTCCATTTTAATACCA at -150 (score -0.4)
  nagQ (Cseg_3142): Transcriptional regulator of N-Acetylglucosamine utilization, GntR family
  nagB2 (Cseg_3143): Glucosamine-6-phosphate deaminase [isomerizing], alternative (EC 3.5.99.6)
  nagA (Cseg_3144): N-acetylglucosamine-6-phosphate deacetylase (EC 3.5.1.25)
  Cseg_3145: Alpha-1,2-mannosidase
Operon nagQ-nagA
  Site: AAGGCCAAAAAGAAACCA at -110 (score -1.1)
  nagQ (Cseg_3741): Transcriptional regulator of N-Acetylglucosamine utilization, GntR family
  nagA (Cseg_3742): N-acetylglucosamine-6-phosphate deacetylase (EC 3.5.1.25)
Operon ptsI-nagE
  Site: TGGTATTAAAATGGAATG at -64 (score 4.8)
  ptsI (Cseg_3141): PTS system, glucose-specific IIA component (EC 2.7.1.69) / Phosphocarrier protein of PTS system / Phosphoenolpyruvate-protein phosphotransferase of PTS system (EC 2.7.3.9)
  nagE (Cseg_3140): PTS system, N-acetylglucosamine-specific IIB component (EC 2.7.1.69) / PTS system, N-acetylglucosamine-specific IIC component (EC 2.7.1.69)
Operon omp_nag-hex-ptsI-nagE
  Site: TGGTTTCTTTTTGGCCTT at -164 (score 4.7)
  omp_nag (Cseg_3740): N-acetylglucosamine-regulated TonB-dependent outer membrane receptor
  hex (Cseg_3739): Beta-hexosaminidase (EC 3.2.1.52)
  ptsI (Cseg_3738): PTS system, glucose-specific IIA component (EC 2.7.1.69) / Phosphocarrier protein of PTS system / Phosphoenolpyruvate-protein phosphotransferase of PTS system (EC 2.7.3.9)
  nagE (Cseg_3737): PTS system, N-acetylglucosamine-specific IIB component (EC 2.7.1.69) / PTS system, N-acetylglucosamine-specific IIC component (EC 2.7.1.69)
